Organism: Mus musculus
Source: PhosphoSitePlus regulatory sites

Modified sites with a known effect (4):
- S26 phosphorylation: TILYALLsPSPRTRP | function: protein stabilization | PMID 19390091
- T58 phosphorylation: RLCAPHRtCREALDV | domain Hormone_recep | function: molecular association, regulation; intracellular localization | process: autophagy, induced; transcription, induced | protein binding: SREBP-2 (induced); AHR (induced) | other binding: DNA (induced) | PMID 26634251; 35686465; 37348559
- K122 ubiquitylation: APVPSILkKILLEEA | domain Hormone_recep | function: protein degradation | PMID 19390091
- K123 ubiquitylation: PVPSILKkILLEEAS | domain Hormone_recep | function: protein degradation | PMID 19390091

Protein: Nr0b2 (nuclear receptor subfamily 0, group B, member 2)
Protein type: Nuclear receptor; Nuclear receptor co-regulator; Transcription, coactivator/corepressor
UniProt: Q62227
